EC 6.2.1.1: acetate-CoA ligase (BRENDA) (part 3 of 5)
Reaction: ATP + acetate + CoA = AMP + diphosphate + acetyl-CoA

Loncaric, C.; Ward, A.F.; Walker, K.D. Expression of an acetyl-CoA synthase and a CoA-transferase in Escherichia coli to produce modified taxanes in vivo (2007), Biotechnol. J., 2, 266-274.
Organisms: Taxus sp.
Cloning: 10-deacetylbaccatin III 10beta-O-acetyltransferase (DBAT) from Taxus can catalyze the transfer of acetyl, propionyl or n-butyryl from CoA to the C10-hydroxyl of 10-deacetylbaccatin III. Escherichia coli JM109 are transformed to recombinantly express dbat, and this enzyme function is coupled to that of acetyl-CoA synthase expressed from and regulated by genes encoded on the bacterial chromosome

Arias-Barrau, E.; Olivera, E.R.; Sandoval, A.; Naharro, G.; Luengo, J.M. Acetyl-CoA synthetase from Pseudomonas putida U is the only acyl-CoA activating enzyme induced by acetate in this bacterium (2006), FEMS Microbiol. Lett., 260, 36-46.
Organisms: Pseudomonas putida
Protein: acsA (Q6EMJ3)
Natural substrates and products: ATP + acetate + CoA -> AMP + diphosphate + acetyl-CoA (acetyl-CoA synthetase from Pseudomonas putida U is the only acyl-CoA activating enzyme induced by acetate in this bacterium)
Substrates and products: ATP + acetate + CoA -> AMP + diphosphate + acetyl-CoA; ATP + butyrate + CoA -> AMP + diphosphate + butyryl-CoA (26% of the activity with acetyl-CoA); ATP + propionate + CoA -> AMP + diphosphate + propionyl-CoA (55% of the activity with acetyl-CoA); ATP + valerate + CoA -> AMP + diphosphate + valeryl-CoA (8% of the activity with acetyl-CoA)
Subunits: dimer (2 * 70000, SDS-PAGE)
Molecular weight: 70000 Da (2 * 70000, SDS-PAGE); 141000 Da (gel filtration)
pH optimum: 7.5
Temperature optimum: 38 °C

Baldock, M.I.; Denger, K.; Smits, T.H.; Cook, A.M. Roseovarius sp. strain 217: aerobic taurine dissimilation via acetate kinase and acetate-CoA ligase (2007), FEMS Microbiol. Lett., 271, 202-206.
Organisms: Roseovarius sp., Roseovarius sp. 217
Natural substrates and products: ATP + propionate + CoA -> AMP + diphosphate + propionyl-CoA (aerobic taurine dissimilation via acetate kinase and acetate-CoA ligase. Acetate-CoA ligase operates at the end of the pathway) [Roseovarius sp., Roseovarius sp. 217]

Kuang, Y.; Salem, N.; Wang, F.; Schomisch, S.J.; Chandramouli, V.; Lee, Z. A colorimetric assay method to measure acetyl-CoA synthetase activity: application to woodchuck model of hepatitis virus-induced hepatocellular carcinoma (2007), J. Biochem. Biophys. Methods, 70, 649-655.
Organisms: Marmota monax
Localisation: cytosol; mitochondrion
Source tissue: liver
Application: analysis (colorimetric assay method to measure acetyl-CoA synthetase activity)
Names used: ACAS

Takahashi, H.; McCaffery, J.M.; Irizarry, R.A.; Boeke, J.D. Nucleocytosolic acetyl-coenzyme a synthetase is required for histone acetylation and global transcription (2006), Mol. Cell, 23, 207-217.
Organisms: Saccharomyces cerevisiae
Natural substrates and products: ATP + propionate + CoA -> AMP + diphosphate + propionyl-CoA (nucleocytosolic acetyl-coenzyme a synthetase is required for histone acetylation and global transcription. Acs2p is the major acetyl-CoA source for HATs in glucose)
Localisation: nucleoplasm (Acs2p)
Names used: acetyl-CoA synthetase 2; Acs2p

Schwer, B.; Bunkenborg, J.; Verdin, R.O.; Andersen, J.S.; Verdin, E. Reversible lysine acetylation controls the activity of the mitochondrial enzyme acetyl-CoA synthetase 2 (2006), Proc. Natl. Acad. Sci. USA, 103, 10224-10229.
Organisms: Homo sapiens
Protein: ACSS1 (Q9NUB1) (acetyl-coenzyme A synthetase 2-like, mitochondrial. Precursor)
Natural substrates and products: ATP + acetate + CoA -> AMP + diphosphate + acetyl-CoA (AceCS2 is reversibly acetylated at Lys642 in the active site of the enzyme. A mammalian sirtuin directly controls the activity of a metabolic enzyme by means of reversible lysine acetylation)
Localisation: mitochondrion (matrix)
Cloning: expression in Escherichia coli
Names used: AceCS2

Hallows, W.C.; Lee, S.; Denu, J.M. Sirtuins deacetylate and activate mammalian acetyl-CoA synthetases (2006), Proc. Natl. Acad. Sci. USA, 103, 10230-10235.
Organisms: Mus musculus
Activators (+): SIRT1 (AceCS1 is completely inactivated upon acetylation and is rapidly reactivated by SIRT3 deacetylation); SIRT3 (AceCS2 is completely inactivated upon acetylation and is rapidly reactivated by SIRT3 deacetylation)
Localisation: cytoplasm (AceCS1); mitochondrion (AceCS2)
Names used: AceCS1; AceCS2

Doukov, T.I.; Blasiak, L.C.; Seravalli, J.; Ragsdale, S.W.; Drennan, C.L. Xenon in and at the end of the tunnel of bifunctional carbon monoxide dehydrogenase/acetyl-CoA synthase (2008), Biochemistry, 47, 3474-3483.
Organisms: Moorella thermoacetica
Protein: formerly Clostridium thermoaceticum strain ATCC 39073
Natural substrates and products: CODH/ACS is a bifunctional enzyme that is responsible for the reduction of CO2 to CO and subsequent assembly of acetyl-CoA, as part of the Wood-Ljungdahl carbon fixation pathway, the enzyme is a key player in the global carbon cycle
Substrates and products: the enzyme is a bifunctional carbon monoxide dehydrogenase/acetyl-CoA synthase, Moorella thermoacetica CODH/ACS contains a very long enzyme channel to allow for intermolecular CO transport, mechanism and reaction steps, overview. Structure-function analysis in comparison to monofunctional Acs, overview
Metals and ions: Fe2+ (CODH/ACS uses a Ni-Fe-S center called the C-cluster to reduce carbon dioxide to carbon monoxide and uses a second Ni-Fe-S center, called the A-cluster, to assemble acetyl-CoA from a methyl group, coenzyme A, and C-cluster-generated CO); the enzyme uses seven metalloclusters in four reaction steps, overview
Subunits: Moorella thermoacetica CODH/ACS contains a very long enzyme channel to allow for intermolecular CO transport, overview; tetramer (alpha2beta2)
Molecular weight: 310000 Da
Names used: carbon monoxide dehydrogenase/acetyl-CoA synthase; mtCODH/ACS

Tan, X.; Lindahl, P.A. Tunnel mutagenesis and Ni-dependent reduction and methylation of the alpha subunit of acetyl coenzyme A synthase/carbon monoxide dehydrogenase (2008), J. Biol. Inorg. Chem., 13, 771-778.
Organisms: Moorella thermoacetica
Natural substrates and products: ATP + acetate + CoA -> AMP + diphosphate + acetyl-CoA
Substrates and products: ATP + acetate + CoA -> AMP + diphosphate + acetyl-CoA (the ACS reaction is catalyzed at the alpha-subunit A-cluster, an [Fe4S4] cubane bridged to a dinickel [NipNid] subcomponent, overview); bifunctional Ni-Fe-S containing ACS/CODH, although alpha and beta subunits catalyze separate reactions, they interact functionally when CO2 is used as a substrate in the synthesis of acetyl-CoA
Cofactors: ATP
Metals and ions: Fe2+ (the enzyme contains a ([Fe4S4]2+ Nip2+ Nid2+) cluster in the alpha-subunit, bifunctional Ni-Fe-S containing ACS/CODH); Mg2+; Ni2+ (activates, the enzyme contains a ([Fe4S4]2+ Nip2+ Nid2+) cluster in the alpha-subunit, bifunctional Ni-Fe-S containing ACS/CODH. Upon incubation in NiCl2, the complete A-cluster assembles, and the isolated a subunit develops approximately 10% of the maximal catalytic activity relative to that of the alpha2beta2 tetramer)
Inhibitors (-): CO (CO inhibits acetyl-CoA synthesis quite strongly and in a cooperative manner); O2 (the enzyme is O2-sensitive)
KM: kinetics and extent of reduction of the Fe4S4 cubane in the apo-alpha subunit and the Ni-activated a subunit upon exposure to titanium(III) citrate, detailed overview
Specific activity: 7.4 µmol/min/mg (Ni-activated A110C mutant alpha subunit at 1 atm CO); 8.1 µmol/min/mg (Ni-activated A222L mutant alpha subunit at 1 atm CO)
Variants: A110C (site-directed mutagenesis, alpha-subunit mutant, which does not show cooperative CO inhibition in contrast to the wild-type enzyme); A222L (site-directed mutagenesis, alpha-subunit mutant, which does not show cooperative CO inhibition in contrast to the wild-type enzyme); A265M (site-directed mutagenesis, alpha-subunit mutant, the recombinantly expressed mutant enzymes cannot be purified)
Subunits: the beta2 subunits are solely responsible for catalyzing the CODH reaction; tetramer (acetyl-coenzyme A synthase/carbon monoxide dehydrogenase is an alpha2beta2 tetramer, alpha-subunit structure, overview)
Oxidation stability: the enzyme is O2-sensitive
Names used: acetyl coenzyme A synthase/carbon monoxide dehydrogenase; ACS/CODH

Tan, X.; Martinho, M.; Stubna, A.; Lindahl, P.A.; Munck, E. Moessbauer evidence for an exchange-coupled {[Fe4S4]1+ Nip1+} a-cluster in isolated alpha subunits of acetyl-coenzyme A synthase/carbon monoxide dehydrogenase (2008), J. Am. Chem. Soc., 130, 6712-6713.
Organisms: Moorella thermoacetica
Reaction and mechanism: ATP + acetate + CoA = AMP + diphosphate + acetyl-CoA (reaction mechanism involving ([Fe4S4]2+ Nip2+ Nid2+) cluster)
Natural substrates and products: ATP + acetate + CoA -> AMP + diphosphate + acetyl-CoA
Cofactors: ATP
Metals and ions: Fe2+ (the enzyme contains a ([Fe4S4]2+ Nip2+ Nid2+) cluster in the alpha-subunit, exchange coupling pathway between the Sc = 1/2 [Fe4S4]1+ cluster and the SNi = 1/2 Nip 1+ involves the cysteinate that links one cluster site, previously labeled FeD, to the Ni1+, structure and spectral analysis, overview); Mg2+; Ni2+ (the enzyme contains a ([Fe4S4]2+ Nip2+ Nid2+) cluster in the alpha-subunit, exchange coupling pathway between the Sc = 1/2 [Fe4S4]1+ cluster and the SNi = 1/2 Nip 1+ involves the cysteinate that links one cluster site, previously labeled FeD, to the Ni1+, structure and spectral analysis, overview)
Subunits: tetramer (acetyl-coenzyme A synthase/carbon monoxide dehydrogenase is an alpha2beta2 tetramer, structure analysis, overview)
Names used: acetyl-coenzyme A synthase/carbon monoxide dehydrogenase

Gardner, J.G.; Escalante-Semerena, J.C. Biochemical and mutational analyses of AcuA, the acetyltransferase enzyme that controls the activity of the acetyl coenzyme A synthetase (AcsA) in Bacillus subtilis (2008), J. Bacteriol., 190, 5132-5136.
Organisms: Bacillus subtilis
Protein: gene acsA
Natural substrates and products: ATP + acetate + CoA -> AMP + diphosphate + acetyl-CoA; the acetyltransferase enzyme, AcuA, controls the activity of the acetyl coenzyme A synthetase, AcsA, by acetylating residue Lys549, overview
Cofactors: ATP
Metals and ions: Mg2+
Post-translational modification: side-chain modification (the acetyltransferase enzyme, AcuA, controls the activity of the acetyl coenzyme A synthetase, AcsA, by acetylating residue Lys549, overview)
Names used: Acetyl coenzyme A synthetase; AcsA

Studer, S.V.; Mandel, M.J.; Ruby, E.G. AinS quorum sensing regulates the Vibrio fischeri acetate switch (2008), J. Bacteriol., 190, 5915-5923.
Organisms: Aliivibrio fischeri
Protein: gene acs
Natural substrates and products: ATP + acetate + CoA -> AMP + diphosphate + acetyl-CoA (gene acs encoding the enzyme is regulated by quorum sensing, and acs regulation plays a role in symbiosis, overview); metabolic connection between acetate utilization and cell density
Substrates and products: ATP + acetate + CoA -> AMP + diphosphate + acetyl-CoA
Cofactors: ATP
Metals and ions: Mg2+
Variants: the acs mutant of Vibrio fischeri is unable to utilize acetate and has a competitive defect when colonizing the squid, indicating the importance of proper control of acetate metabolism in the light of organ symbiosis, acs mutants are not hypermotile
Names used: Acetyl coenzyme A synthetase; Acetyl-CoA synthetase

Abe, T.; Hashimoto, Y.; Hosaka, H.; Tomita-Yokotani, K.; Kobayashi, M. Discovery of amide (peptide) bond synthetic activity in acyl-CoA synthetase (2008), J. Biol. Chem., 283, 11312-11321.
Organisms: Saccharomyces cerevisiae
Natural substrates and products: ATP + acetate + CoA -> AMP + diphosphate + acetyl-CoA
Substrates and products: the enzyme also forms a carbon-nitrogen bond, reaction of EC 6.3.1 acid-ammonia (or amide) ligase, i.e. amide synthase, and EC 6.3.2 acid-amino acid ligase, i.e. peptide synthase, comprising the amino group of the cysteine and the carboxyl group of the acid, overview
Cofactors: ATP
Metals and ions: Mg2+
Source tissue: commercial preparation (highly purified enzyme)
pH optimum: 7.5 (assay at)
Temperature optimum: 20 °C (assay at)
Names used: Acetyl-CoA synthetase; acetyl-CoA synthetase belongs to the superfamily of adenylate-forming enzymes, whose three-dimensional structures are analogous to one another

Braesen, C.; Schmidt, M.; Groetzinger, J.; Schoenheit, P. Reaction mechanism and structural model of ADP-forming acetyl-CoA synthetase from the hyperthermophilic archaeon Pyrococcus furiosus: evidence for a second active site histidine residue (2008), J. Biol. Chem., 283, 15409-15418.
Organisms: Pyrococcus furiosus
Protein: genes acdIa and acdIb encoding the alpha and beta subunits
Reaction and mechanism: ATP + acetate + CoA = AMP + diphosphate + acetyl-CoA (the ACD reaction follows a four-step mechanism including transient phosphorylation of two active site histidine residues, structure and reaction mechanism of ACD)
Natural substrates and products: ATP + acetate + CoA -> AMP + diphosphate + acetyl-CoA
Substrates and products: ADP + phosphate + acetyl-CoA -> ATP + acetate + CoA; ATP + acetate + CoA => AMP + diphosphate + acetyl-CoA (formation of enzyme-bound acetyl phosphate and enzyme phosphorylation at His257alpha, respectively. The phosphoryl group is transferred from the His257alpha to ADP via transient phosphorylation of a second conserved histidine residue in the beta-subunit, His71beta); the enzyme performs arsenolysis, the alpha-subunit alone also catalyzes arsenolysis, overview
Cofactors: ADP; ATP
Metals and ions: Mg2+
KM: kinetic parameters of wild type and mutant enzymes at 55°C, overview; 0.0037 mM for acetyl-CoA (pH 7.5, 80°C, wild-type alpha-subunit); 0.0039 mM for acetyl-CoA (pH 7.5, 55°C, wild-type enzyme); 0.0042 mM for acetyl-CoA (pH 7.5, 80°C, wild-type enzyme); 0.0139 mM for CoA (pH 7.5, 55°C, wild-type enzyme); 0.093 mM for ADP (pH 7.5, 55°C, wild-type enzyme); 0.221 mM for ATP (pH 7.5, 55°C, wild-type enzyme); 0.23 mM for phosphate (pH 7.5, 80°C, wild-type enzyme); 0.272 mM for phosphate (pH 7.5, 55°C, wild-type enzyme); 0.625 mM for acetate (pH 7.5, 55°C, wild-type enzyme)
Variants: D212Ebeta (site-directed mutagenesis, the mutant shows 2-4% of wild-type activity, slightly impaired in arsenolysis); D212Nbeta (site-directed mutagenesis, the mutant shows highly reduced phosphorylation/phosphorolysis activity, but only slightly impaired in arsenolysis); E218Qalpha (site-directed mutagenesis, inactive mutant); H257Dalpha (site-directed mutagenesis, inactive mutant); H71Abeta (site-directed mutagenesis, inactive mutant concerning phosphorylation/phosphorolysis, slightly impaired in arsenolysis); all mutations in the alpha-subunit have dramatic effects on arsenolysis activity, while mutations in the beta-subunit cause only moderate loss of activity
Subunits: structural analysis by circular dichroism spectroscopy and structure modelling, comparison of domain organization of subunits to succinyl-CoA synthetases, EC 6.2.1.5, overview
pH optimum: 7.5 (assay at)
Temperature optimum: 55 °C (phosphorylation and phosphorolysis assays at); 80 °C (arsenolytic assay at and temperature optimum)
Cloning: genes acdIa and acdIb encoding the alpha and beta subunits, expression in Escherichia coli strain BL21(DE3)
Purification: recombinant alpha and beta subunits from Escherichia coli strain BL21(DE3) by heat tteatment at 90°C for 30 min, hydrophobic interaction chromatography, and gel filtration
Names used: ACD; ADP-forming acetyl-CoA synthetase; ACD belongs to the protein superfamily of nucleoside diphosphate-forming acyl-CoA synthetases

Yan, J.; Barak, R.; Liarzi, O.; Shainskaya, A.; Eisenbach, M. In vivo acetylation of CheY, a response regulator in chemotaxis of Escherichia coli (2008), J. Mol. Biol., 376, 1260-1271.
Organisms: Escherichia coli
Protein: several strains, overview
Natural substrates and products: CheY + acetyl-CoA + ATP -> acetyl-CheY + CoA + AMP + diphosphate (CheY is the the excitatory response regulator in the chemotaxis system of Escherichia coli, acetyl-CoA synthetase-catalyzed transfer of acetyl groups from acetate to CheY and autocatalyzed transfer from AcCoA, mechanism, overview)
Cofactors: ATP
Names used: Acetyl-CoA synthetase; ACS

Lin, M.; Oliver, D.J. The role of acetyl-coenzyme A synthetase in Arabidopsis (2008), Plant Physiol., 147, 1822-1829.
Organisms: Arabidopsis thaliana
Protein: ACS (B9DGD6) (gene acs1)
Natural substrates and products: ATP + acetate + CoA -> AMP + diphosphate + acetyl-CoA; role of ACS in destroying fermentative intermediates
Cofactors: ATP
Metals and ions: Mg2+
Localisation: chloroplast
Source tissue: leaf
Variants: a constructed acs1 knockout mutant has a disruption in the plastidic acetyl-CoA synthetase gene leading to 90% decreased ACS activity and largely blocked incorporation of exogenous 14C-acetate and 14C-ethanol into fatty acids. Whereas the disruption has no significant effect on the synthesis of bulk seed triacylglycerols, the acs1 plants are smaller and flowered later. The acs1 mutant shows increased sensitivity to exogenous acetate, ethanol, and acetaldehyde compared to wild-type plants, phenotype, overview
Names used: Acetyl-CoA synthetase; acetyl-coenzyme A synthetase; ACS

Yoshii, Y.; Furukawa, T.; Yoshii, H.; Mori, T.; Kiyono, Y.; Waki, A.; Kobayashi, M.; Tsujikawa, T.; Kudo, T.; Okazawa, H.; Yonekura, Y.; Fujibayashi, Y. Cytosolic acetyl-CoA synthetase affected tumor cell survival under hypoxia: the possible function in tumor acetyl-CoA/acetate metabolism (2009), Cancer Sci., 100, 821-827.
Organisms: Mus musculus
Function: physiological function (tumor cells express higher levels of cytosolic acetyl-CoA synthetase ACSS2 under hypoxia than normoxia. Knockdown of ACSS2 by RNA interference in tumor cells enhances tumor cell death under long-term hypoxia in vitro. The ACSS2 suppression slows tumor growth in vivo. Tumor cells excrete acetate and the quantity increases under hypoxia, the pattern of acetate excretion follows the expression pattern of ACSS2. The ACSS2 knockdown leads to a corresponding reduction in the acetate excretion in tumor cells)
Localisation: cytosol
Source tissue: B-16 cell (cells express higher levels of cytosolic acetyl-CoA synthetase ACSS2 under hypoxia than normoxia. Knockdown of ACSS2 by RNA interference in tumor cells enhances tumor cell death under long-term hypoxia in vitro. The ACSS2 suppression slows tumor growth in vivo. Tumor cells excrete acetate and the quantity increases under hypoxia, the pattern of acetate excretion follows the expression pattern of ACSS2. The ACSS2 knockdown leads to a corresponding reduction in the acetate excretion in tumor cells); C127I cell (cells express higher levels of cytosolic acetyl-CoA synthetase ACSS2 under hypoxia than normoxia. Knockdown of ACSS2 by RNA interference in tumor cells enhances tumor cell death under long-term hypoxia in vitro. The ACSS2 suppression slows tumor growth in vivo. Tumor cells excrete acetate and the quantity increases under hypoxia, the pattern of acetate excretion follows the expression pattern of ACSS2. The ACSS2 knockdown leads to a corresponding reduction in the acetate excretion in tumor cells); Colon-26 cell (cells express higher levels of cytosolic acetyl-CoA synthetase ACSS2 under hypoxia than normoxia. Knockdown of ACSS2 by RNA interference in tumor cells enhances tumor cell death under long-term hypoxia in vitro. The ACSS2 suppression slows tumor growth in vivo. Tumor cells excrete acetate and the quantity increases under hypoxia, the pattern of acetate excretion follows the expression pattern of ACSS2. The ACSS2 knockdown leads to a corresponding reduction in the acetate excretion in tumor cells); LL/2 (LLC1) cell (cells express higher levels of cytosolic acetyl-CoA synthetase ACSS2 under hypoxia than normoxia. Knockdown of ACSS2 by RNA interference in tumor cells enhances tumor cell death under long-term hypoxia in vitro. The ACSS2 suppression slows tumor growth in vivo. Tumor cells excrete acetate and the quantity increases under hypoxia, the pattern of acetate excretion follows the expression pattern of ACSS2. The ACSS2 knockdown leads to a corresponding reduction in the acetate excretion in tumor cells)
Application: medicine (cells express higher levels of cytosolic acetyl-CoA synthetase ACSS2 under hypoxia than normoxia. Knockdown of ACSS2 by RNA interference in tumor cells enhances tumor cell death under long-term hypoxia in vitro. The ACSS2 suppression slows tumor growth in vivo. Tumor cells excrete acetate and the quantity increases under hypoxia, the pattern of acetate excretion follows the expression pattern of ACSS2. The ACSS2 knockdown leads to a corresponding reduction in the acetate excretion in tumor cells)

Matsumoto, T.; Ito, M.; Kotera, M.; Tatsumi, K. A dinuclear nickel complex modeling of the Ni(d)(II)-Ni(p)(I) state of the active site of acetyl CoA synthase (2010), Dalton Trans., 39, 2995-2997.
Organisms: synthetic construct
Metals and ions: Ni2+ (the active site of ACS, denoted as the A-cluster, is composed of a redox-active [Fe4-S4] cluster and a dinuclear Ni(II)d-Ni(II)p unit. Synthesis of the dinuclear Ni(II)-Ni(I) complex NiII(N,N'-diethyl-3,7-diazanonane-1,9-dithiolate)NiI(S-2,6-dimesitylphenyl)-(triphenylphosphine) as a Ni(II)d-Ni(I)p model of the A-cluster in acetyl CoA synthase)
Subunits: the active site of ACS, denoted as the A-cluster, is composed of a redox-active [Fe4-S4] cluster and a dinuclear Ni(II)dNi(II)p unit. Synthesis of the dinuclear Ni(II)-Ni(I) complex NiII(N,N'-diethyl-3,7-diazanonane-1,9-dithiolate)NiI(S-2,6-dimesitylphenyl)-(triphenylphosphine) as a Ni(II)d-Ni(I)p model of the A-cluster in acetyl CoA synthase

Anderson, K.; Apolinario, E.; MacAuley, S.; Sowers, K. A 5' leader sequence regulates expression of methanosarcinal CO dehydrogenase/acetyl coenzyme A synthase (2009), J. Bacteriol., 191, 7123-7128.
Organisms: Methanosarcina sp.
Expression: expression of CO dehydrogenase/acetyl coenzyme A synthase in Methanosarcina spp. is coordinately regulated in response to substrate by differential transcription initiation and early elongation termination near the 3' end of a 371-bp leader sequence

Yun, M.; Bang, S.H.; Kim, J.W.; Park, J.Y.; Kim, K.S.; Lee, J.D. The importance of acetyl coenzyme A synthetase for 11C-acetate uptake and cell survival in hepatocellular carcinoma (2009), J. Nucl. Med., 50, 1222-1228.
Organisms: Homo sapiens
Protein: patients with hepatocellular carcinoma
Application: medicine (acetyl-CoA synthetase appears to be important in acetate uptake and acetate-dependent lipid synthesis for the growth of cancer cells with a low-glycolysis phenotype)

Falcon, A.A.; Chen, S.; Wood, M.S.; Aris, J.P. Acetyl-coenzyme A synthetase 2 is a nuclear protein required for replicative longevity in Saccharomyces cerevisiae (2010), Mol. Cell. Biochem., 333, 99-108.
Organisms: Saccharomyces cerevisiae
Function: physiological function (an acs2 deletion strain has a reduced replicative life span compared to wild-type and isoform acs1 deletion strains. Replicatively aged acs2 deletion cells contain elevated levels of extrachromosomal rDNA circles, and silencing at the rDNA locus is impaired in an acs2 deletion strain)
Localisation: cytosol (isoform ACS2 is localized primarily to the nucleus, with a minor amount in the cytosol); nucleus (isoform ACS2 is localized primarily to the nucleus, with a minor amount in the cytosol)

Bender, G.; Ragsdale, S. Evidence that ferredoxin interfaces with an internal redox shuttle in acetyl-CoA synthase during reductive activation and catalysis (2011), Biochemistry, 50, 276-286.
Organisms: Moorella thermoacetica
Natural substrates and products: ATP + acetate + CoA -> AMP + diphosphate + acetyl-CoA (reaction of acetylated ACS with CoA and Fd-II, a step of the catalytic cycle in which the acetylated ACS reacts with CoA to form acetyl-CoA)
Substrates and products: ATP + acetate + CoA -> AMP + diphosphate + acetyl-CoA
Activators (+): reduced ferredoxin (required)
Function: metabolism (acetyl-CoA synthase, a subunit of the bifunctional CO dehydrogenase/acetyl-CoA synthase, CODH/ACS, complex of Moorella thermoacetica requires reductive activation in order to catalyze acetyl-CoA synthesis and related partial reactions, including the CO/acetyl-CoA exchange reaction. Ferredoxin(II), which harbors two [4Fe-4S] clusters and is an electron acceptor for CODH, serves as a redox activator of ACS. Ferredoxin interfaces with an internal redox shuttle in acetyl-CoA synthase during reductive activation and catalysis. The midpoint reduction potential for the catalytic one-electron redoxactive species in the CO/acetyl-CoAexchange reaction is -511 mV. Incubation of ACS with Fd-II and CO leads to the formation of the NiFeC species. Mechanism, overview)
pH optimum: 6.2 (CO/acetyl-CoA exchange assay at)
Temperature optimum: 27 °C (CO/acetyl-CoA exchange assay at)
Cloning: expression of C-terminally His-tagged ACS in Escherichia coli strain BL21(DE3)
Purification: recombinant C-terminally His-tagged ACS from Escherichia coli strain BL21(DE3) by nickel affinity chromatography under anaerobic conditions
Names used: Acetyl-CoA synthase; ACS; acetyl-CoA synthase is a subunit of the bifunctional CO dehydrogenase/acetyl-CoA synthase, CODH/ACS, complex

Liu, Y.; Zhu, X.; Wang, F.; Ying, T.; Li, P.; Huang, Z.; Tan, X. Probing the role of the bridging C509 between the [Fe4S 4] cubane and the [NipNid] centre in the A-cluster of acetyl-coenzyme A synthase (2011), Chem. Commun. (Camb. ), 47, 1291-1293.
Organisms: Moorella thermoacetica
Metals and ions: Fe2+ (the A-cluster of acetyl-coenzyme A synthase consists of an [Fe4S4] cubane bridged to a [NipNid] centre via C509 cysteinate. The bridging cysteinate, which can be substituted by histidine imidazole, mediates communication between the [Fe4S4] cubane and the [NipNid] centre during the synthesis of acetyl-CoA); Ni2+ (the A-cluster of acetyl-coenzyme A synthase consists of an [Fe4S4] cubane bridged to a [NipNid] centre via C509 cysteinate. The bridging cysteinate, which can be substituted by histidine imidazole, mediates communication between the [Fe4S4] cubane and the [NipNid] centre during the synthesis of acetyl-CoA)
Function: evolution (the metalloprotein acetyl-coenzyme A synthase/carbon monoxide dehydrogenase, ACS/CODH, is a bifunctional metalloenzyme found in anaerobic archaea and bacteria that grow hemoautotrophically on CO or CO2, and is significant for biological carbon fixation and understanding the origin of life)
Variants: C509A (site-directe mutagenesis, mutant C509A shows a significantly diminished methyl transfer activity compared to the wild-type enzyme); C509H (site-directed mutagenesis, mutant C509H can accept a methyl group from CH3-Co3+FeSP at over 70% extent. The near-wild-type-level of methyl group transfer activity for C509H indicates that the di-nickel site is assembled well in this mutant, and strongly suggests that an imidazole group can bridge the di-nickel site to the cubane of the A-cluster. Histidine that replaces the bridging cysteine 509 might function as a bridge, with one nitrogen of the imidazole ring coordinating to a cubane Fe and the other nitrogen coordinating to Nip); C509S (site-directed mutagenesis, mutant C509S, in which the cysteinate bridge C509 might be replaced by a serine oxide, exhibits no detectable methyl transfer activity. Oxygen is a harder donor than sulfide, and the electronic coupling between the cubane and the di-nickel site may differ relative to sulfide. Absence of methyl transfer activity in C509S indicates that an O bridge is not sufficient for this communication); C509V (site-directed mutagenesis, mutant C509V exhibits no detectable methyl group transfer activity due to it lacking a bridging coordinating atom, Val is more bulky and has greater steric hindrance)
Subunits: the A-cluster of acetyl-coenzyme A synthase consists of an [Fe4S4] cubane bridged to a [NipNid] centre via C509 cysteinate. The bridging cysteinate, which can be substituted by histidine imidazole, mediates communication between the [Fe4S4] cubane and the [NipNid] centre during the synthesis of acetyl-CoA. The ACS/CODH from Moorella thermoacetica is an alpha2beta2 tetramer containing seven metal clusters connected by a molecular tunnel network, overview
Names used: Acetyl-coenzyme A synthase; ACS

Chan, C.; Garrity, J.; Crosby, H.; Escalante-Semerena, J. In Salmonella enterica, the sirtuin-dependent protein acylation/deacylation system (SDPADS) maintains energy homeostasis during growth on low concentrations of acetate (2011), Mol. Microbiol., 80, 168-183.
Organisms: Salmonella enterica
Protein: gene acs, different strains
Natural substrates and products: ATP + acetate + CoA -> AMP + diphosphate + acetyl-CoA
Cofactors: ATP
KM: 4-10 mM for acetate (mutant L641P, pH not specified in the publication, temperature not specified in the publication); 41 mM for acetate (wild-type Acs, pH not specified in the publication, temperature not specified in the publication); 11000 mM for acetate (mutant G266S, pH not specified in the publication, temperature not specified in the publication)
kcat: 1500 s-1 for acetate (mutant L641P, pH not specified in the publication, temperature not specified in the publication); 3200 s-1 for acetate (mutant G266S, pH not specified in the publication, temperature not specified in the publication); 9400 s-1 for acetate (wild-type Acs, pH not specified in the publication, temperature not specified in the publication)
kcat/KM: 0.29 mM-1 s-1 for acetate (mutant G266S, pH not specified in the publication, temperature not specified in the publication); 3.6 mM-1 s-1 for acetate (mutant L641P, pH not specified in the publication, temperature not specified in the publication); 229 mM-1 s-1 for acetate (wild-type Acs, pH not specified in the publication, temperature not specified in the publication)
Function: malfunction (growth on 10 mM acetate causes an acs+ induction in a Salmonella enterica strain, that cannot acetylate, i.e. inactivate Acs, leads to growth arrest, a condition that correlates with a drop in energy charge in the acetylation-deficient strain, relative to the energy charge in the acetylation-proficient strain. Acs-dependent depletion of ATP, coupled with the rise in AMP levels, prevents the synthesis of ADP needed to replenish the pool of ATP); metabolism (activation of weak organic acids by acyl-CoA synthetases is costly to cells, since it requires 2 mol of ATP per mol of substrate; 1 mol of ATP is consumed to activate the organic acid, while the second mol of ATP is needed to convert AMP to ADP, the immediate precursor of ATP. Further loss of energy resources during the course of the Acs reaction is caused by the hydrolysis of diphosphate to monophosphate through pyrophosphate phosphohydrolase, EC 3.6.1.1); growth arrest is caused by elevated Acs activity, while overproduction of ADP-forming Ac-CoA synthesizing systems, EC 6.2.1.13, do not affect the growth behaviour of acetylation-deficient or acetylation-proficient strains, effects of Acs on growth of different strains, also sirtuin-dependent protein acylation/deacylation system-defective strains, overview. Increased CoA biosynthesis partially alleviates the negative effect caused by high Acs activity, regulation, overview; physiological function (acetyl-coenzyme A synthetase activates acetate into acetyl-coenzyme A in most cells. Salmonella enterica requires Acs activity for growth on acetate. The sirtuin-dependent protein acylation/deacylation system, SDPADS, controls the activity of Acs)
Localisation: mitochondrion
Variants: G266S (random mutagenesis, mutant Km for acetate is 268fold higher than that of the AcsWT enzyme, while kcat is 3fold reduced); G266S (the Acs mutant does not cause growth arrest in contrast to the wild-type enzyme); K609A (random mutagenesis); L641P (random mutagenesis, mutant Km for acetate is higher than that of the AcsWT enzyme, while kcat is reduced)
Names used: acetyl-coenzyme A synthetase; ACS; Acs is a member of the broadly distributed AMP-forming acyl-CoA synthetase family of enzymes